TRAF3IP1: pathway-derived functional interactions
Reactome functional interaction network. Organism: Homo sapiens.

TRAF3IP1 is functionally linked, without direction, to [same complex, shared input] CLUAP1, DYNC2H1, DYNC2I1, DYNC2I2, DYNC2LI1, DYNLL1, DYNLL2, DYNLRB1, DYNLRB2, IFT122, IFT140, IFT172, IFT20, IFT22, IFT25, IFT27, IFT43, IFT46, IFT52, IFT56, IFT57, IFT70B, IFT74, IFT80, IFT81, IFT88, KIF3A, KIF3B, KIF3C, KIFAP3, TTC21B, WDR19, WDR35.